Curated chemical-gene interactions, Comparative Toxicogenomics Database
Organism: Mus musculus

The compound results in increased expression of mRNA:
- Il1b, Il6 (PMID 24793808)

Compound: deoxynivalenol-3-glucoside (MeSH C542050)
